(+)-HA966
Type: synthetic organic

Targets:
1. GluN1 [GRIN1] (agonist, partial agonist, non-selective; human)
2. GluN2A [GRIN2A] (agonist, partial agonist, non-selective; human; GluN2B > GluN2A)
3. GluN2B [GRIN2B] (agonist, partial agonist, non-selective; human; GluN2B > GluN2A)